Organism: Bacillus subtilis subsp. subtilis str. 168
Source: Abasy Atlas

Repressed targets (1):
- ohrA (BSU13140), organic hydroperoxide resistance protein OhrA: weak evidence

Regulon: ohrR regulon
Regulator gene: BSU13150, transcriptional regulator sensing organic peroxides
